Acute lymphoblastic leukemia (ALL) (precursor T lymphoblastic leukemia)
Organism: Homo sapiens
Source: CPAD, cancer

Members (3):
1. CCN1, IKZF1, NANOG